2-deoxy-D-ribose 1-phosphate degradation in Clostridium kluyveri (strain ATCC 8527 / DSM 555 / NBRC 12016 / NCIMB 10680 / K1)

Class: Carbohydrate degradation

Sub-pathway: D-glyceraldehyde 3-phosphate and acetaldehyde from 2-deoxy-alpha-D-ribose 1-phosphate
Step 1 of 2: Phosphopentomutase, gene deoB (CKL_1242), UniProt A5N7K3, EC 5.4.2.7
  2-deoxy-alpha-D-ribose 1-phosphate = 2-deoxy-D-ribose 5-phosphate [RHEA:27658]
  alpha-D-ribose 1-phosphate = D-ribose 5-phosphate [RHEA:18793]
  Cofactors: Mn(2+)
  Location: Cytoplasm
  Evidence for the pathway: by sequence model
Step 2 of 2: Deoxyribose-phosphate aldolase, gene deoC (CKL_2777), UniProt A5N0Z3, EC 4.1.2.4
  2-deoxy-D-ribose 5-phosphate = D-glyceraldehyde 3-phosphate + acetaldehyde [RHEA:12821]
  Location: Cytoplasm
  Evidence for the pathway: by sequence model
